Relations of Homo sapiens EXOC6B in Comparative Toxicogenomics Database, through Pathway Commons
This database curates links between chemicals and genes. Its gene-to-gene pairs are inferred by rule, often only because both genes are linked to the same chemical, so the cited papers may not show a direct effect.

EXOC6B has its state changed by AQP7 [PMID 11972053, 32406909]; AQP9 [PMID 11972053, 19341753, 32406909]; AS3MT [PMID 28537708, 32406909]; CTSL [PMID 23968587, 32406909]; GSTO1 [PMID 16930657, 32406909]; PNP [PMID 12928150, 19248796, 32406909]; SLCO1B1 [PMID 16479312, 32406909].
EXOC6B is affected by 1-chloro-2,4-dinitrobenzene; 2,2',4,4'-Tetrabromodiphenyl ether [PMID 31675489]; 2,4,6-tribromophenol [PMID 31675489]; 3,3',5,5'-tetrabromobisphenol A [PMID 31675489]; CGP 52608 [PMID 28238834]; aristolochic acid A [PMID 33212167]; arsenite(3-) [PMID 32406909]; benzo[a]pyrene [PMID 19770486, 21715664, 26238291]; benzo[a]pyrene diol epoxide I [PMID 26238291]; bisphenol A [PMID 31601247]; cisplatin [PMID 27594783]; decabromodiphenyl ether [PMID 31675489]; diethylstilbestrol [PMID 36621641]; doxorubicin [PMID 29803840]; ivermectin [PMID 32959892]; ketoconazole [PMID 36621641]; lead(0) [PMID 28903495]; paracetamol [PMID 22230336]; potassium dichromate [PMID 23718831]; sodium arsenite [PMID 30528433, 33939924]; sunitinib [PMID 31533062]; triclosan [PMID 30510588]; valproic acid [PMID 23179753, 24935251, 28001369].
EXOC6B is in a complex with CAPRIN1; G3BP1; RORA.